EC 2.7.7.22: mannose-1-phosphate guanylyltransferase (GDP)

Reaction catalysed:
- alpha-D-mannose 1-phosphate + GDP + H(+) = GDP-alpha-D-mannose + phosphate
Other names: GDP-mannose phosphorylase; GDP-mannose pyrophosphorylase
Class: Transferases (EC 2.-.-.-) > Transferring phosphorus-containing groups (EC 2.7.-.-) > Nucleotidyltransferases (EC 2.7.7.-)
Rhea reactions: alpha-D-mannose 1-phosphate + GDP + H(+) = GDP-alpha-D-mannose + phosphate (RHEA:12905)
